glycidyl methacrylate
Homo sapiens, Comparative Toxicogenomics Database, MeSH C007870

Glycidyl methacrylate results in decreased expression of protein:
- ACAD10, ACSF2, ACSS2, AGR2, AGTRAP, AKR1A1, AKR1C1, AKR1C3, ALAD, ALDH3A1, ALDH6A1, ALG9, ALPP, AOC1, APOOL, ARSA, ATAD3A, ATP5MF, B4GALT1, BABAM2, BCL7B, BKGD, BPGM, BRCA2, BTN1A1, C3, C5orf22, CARNMT1, CAVIN2, CEP78, COASY, MT-CO2, CPLANE1, CRAT, CROT, CTBS, CTSA, CTSD, CTSH, CUX1, CYB5A, CYBC1, CYTH4, D2HGDH, DAPK1, DEPDC5, DGAT1, DHCR24, DMAC2L, DNAJC25, DUSP9, EFCAB14, EI24, ELP6, ENO3, ETV6, FABP7, FAM107B, FANCM, FBLN1, FBP1, FBXO4, FBXO45, FN3K, FOLR1, FRK, G6PD, GLDC, GLRX, GM2A, GNG10, GOLGA7, GSTK1, HIRA, HSPG2, ICAM1, IFI35, IFT172, INHA, INPPL1, IRAK4, ISCA1, KPTN, KRT13, KRT4, KRT8, KYNU, LACTB2, LCN2, LRRC71, LXN, LYPLAL1, MAGT1, MAOA, MCAT, MCCC1, MIA2, MPP1, MRPL34, MSI2, MTMR4, MUC4, NMRAL1, OBSL1, PALMD, PAMR1, PAPSS2, PC, PDCD6, PODXL, POF1B, PPT1, PRTFDC1, PSAP, RAB20, RARG, RARS2, RNASET2, RPP14, S100A4, S100P, SCPEP1, SFRP1, SLC25A20, SLC25A40, SLC6A6, SMPDL3B, SNX21, SPAG5, SPATA20, SRI, STEAP4, STK26, STOM, SULT1A1, TBC1D2, TEDC1, TFRC, TGM2, THAP11, THAP12, TKFC, TMEM120A, TMEM65, TMT1A, TP53I11, TPD52L1, TRIM38, UBA7, UBC (PMID 36641056)
- UBE2R2, UFSP2, VCAM1, VILL, VRK2, VTN, WWTR1, XPR1, XRCC2 (PMID 36641056)

Glycidyl methacrylate results in increased expression of protein:
- A2M, ACTN2, ADH5, AFG2A, AJUBA, AKAP12, ALB, ALDH1A3, ANXA1, ANXA5, AP1G2, ARHGAP29, ASNS, BCL3, BICC1, BMP2K, BRPF3, C14orf119, C8orf33, C9orf40, CASP6, CAV1, CBS, CD44, CDC42SE1, CEP68, CFAP77, CHMP2B, COTL1, COX18, CSTA, DCP1A, DNAJC9, EHD4, EIF4EBP1, ERCC5, EWSR1, EXOSC7, F3, MIMS1, FHL2, FLNB, GCHFR, GLRX3, GPBP1L1, GSK3B, H1-10, HAUS2, HNRNPD, HOMER3, HSPA13, IFRD2, ISCA2, ITGA5, ITGB1, ITGB4, KIAA0513, KRT14, KRT5, LGALS1, LTV1, LYSMD2, MAPK8, MARCKSL1, MMP14, MRPS17, MT1X, MT2A, MTARC1, MYDGF, MYO10, MZT2B, NAV2, NCOA4, NCOA7, NCS1, NEDD4, NEXN, NFYA, NHSL1, OS9, PAGR1, PALM2AKAP2, PAPSS1, PARG, PCBD1, PDLIM7, PDRG1, PPIB, PPIF, PROCA1, PTPN13, QSER1, RAP1GDS1, RBMS2, RNF181, RPLP2, S100A2, SCD, SCD5, SERINC3, SGTA, SH3KBP1, SLC2A1, SNAPC1, SRC, STK17A, TFAP2A, TFCP2L1, TMA16, TMEM132B, TMPRSS11A, TMSB10, TOR1A, TPM1, TPST1, TSPAN2, TSR3, TUBB6, TYMS, UXT, VAPA, WDR54, WDR62 (PMID 36641056)

Glycidyl methacrylate results in increased expression of mRNA:
- CD44, CDH1, HAS1, ITGA5, ITGB4, MMP14 (PMID 36641056)

Glycidyl methacrylate affects the expression of protein:
- CD44, MMP14 (PMID 36641056)

Effects on cell and tissue processes:
- glycidyl methacrylate results in increased cell population proliferation, in Lung, Bronchi, Epithelial Cells, Cell Line (PMID 36641056)
- glycidyl methacrylate results in increased wound healing, spreading of cells, in Lung, Bronchi, Epithelial Cells, Cell Line (PMID 36641056)
